Organism: Xylella fastidiosa (strain 9a5c)

Sub-pathway: CoA from (R)-pantothenate
Step 1 of 5: Type III pantothenate kinase, gene coaX (XF_1795), UniProt Q9PCI4, EC 2.7.1.33
  (R)-pantothenate + ATP = (R)-4'-phosphopantothenate + ADP + H(+) [RHEA:16373]
  Cofactors: NH4(+), K(+)
  Location: Cytoplasm
  Evidence for the pathway: by sequence model
Step 4 of 5: Phosphopantetheine adenylyltransferase, gene coaD (XF_0980), UniProt Q9PEP8, EC 2.7.7.3
  (R)-4'-phosphopantetheine + ATP + H(+) = 3'-dephospho-CoA + diphosphate [RHEA:19801]
  Cofactors: Mg(2+)
  Location: Cytoplasm
  Function: Reversibly transfers an adenylyl group from ATP to 4'-phosphopantetheine, yielding dephospho-CoA (dPCoA) and pyrophosphate.
  Evidence for the pathway: by sequence model
Step 5 of 5: Dephospho-CoA kinase, gene coaE (XF_2536), UniProt Q9PAI2, EC 2.7.1.24
  3'-dephospho-CoA + ATP = ADP + CoA + H(+) [RHEA:18245]
  Location: Cytoplasm
  Evidence for the pathway: by sequence model

Pathway: coenzyme A biosynthesis (cofactor biosynthesis) in Xylella fastidiosa (strain 9a5c).
